The pathway for the synthesis and elimination of uric acid
Efficacy and Safety of Febuxostat in Patients with Hyperuricemia and Gout. Ignacio Garcia-Valladares, et al. Ther Adv Musculoskelet Dis. 2011 Oct;3(5):245-253. PMC3383531, F1

The pathway for the synthesis and elimination of uric acid. The ‘+’ sign indicates stimulation and the ‘-’ sign indicates inhibition.
